MNXR149488: taxane 10beta-hydroxylase

Reaction: 10beta-hydroxytaxa-4(20),11-dien-5alpha-yl acetate + an oxidized flavin + H2O = taxa-4(20),11-dien-5alpha-yl acetate + a reduced flavin + O2
Not balanced or not checked.
Compounds:
- 10beta-hydroxytaxa-4(20),11-dien-5alpha-yl acetate (MNXM1618; chebi:50436), C22H34O3, charge 0, SMILES C=C1[C@@H](OC(C)=O)CC[C@@]2(C)C[C@H](O)C3=C(C)CC[C@@H](C[C@H]12)C3(C)C
- an oxidized flavin (MNXM729100; chebi:60531), C12H8N4O2*, charge -1, SMILES [*]N1C2=CC(C)=C(C)C=C2N=C2C(=O)[N-]C(=O)N=C21
- H2O (WATER; mnx:WATER), H2O, charge 0, SMILES [H]O[H]
- taxa-4(20),11-dien-5alpha-yl acetate (MNXM1951; chebi:30042), C22H34O2, charge 0, SMILES C=C1[C@@H](OC(C)=O)CC[C@@]2(C)CCC3=C(C)CC[C@@H](C[C@H]12)C3(C)C
- a reduced flavin (MNXM728238; chebi:62787), C12H11N4O2*, charge 0, SMILES [*]N1C2=CC(C)=C(C)C=C2NC2=C1NC(=O)NC2=O
- O2 (MNXM735438; chebi:15379), O2, charge 0, SMILES O=O
EC numbers: 1.14.14.105 (taxane 10beta-hydroxylase)

The same reaction in each source database:
- MetaCyc 1.14.13.76-RXN: taxa-4(20),11-dien-5-alpha-yl acetate + dioxygen + a reduced [NADPH-hemoprotein reductase] => 10beta-hydroxytaxa-4(20),11-dien-5alpha-yl acetate + H2O + an oxidized [NADPH-hemoprotein reductase]
